Category: Type-B carboxylesterase/lipase
Organism: Homo sapiens
Source: UniProt family, family

Members (15):
- ACHE, BCHE, CEL, CES1, CES1P1, CES2, CES3, CES4A, CES5A, NLGN1, NLGN2, NLGN3, NLGN4X, NLGN4Y, TG